(3R)-hydroxy-(10Z,13Z,16Z,19Z,22Z,25Z)-octacosahexaenoyl-CoA (cpd40749) in ModelSEED biochemistry

formula C49H74N7O18P3S, charge -4; SMILES CC/C=C\C/C=C\C/C=C\C/C=C\C/C=C\C/C=C\CCCCCC[C@@H](O)CC(=O)SCCNC(=O)CCNC(=O)[C@H](O)C(C)(C)COP(=O)([O-])OP(=O)([O-])OC[C@H]1O[C@@H](n2cnc3c(N)ncnc32)[C@H](O)[C@@H]1OP(=O)([O-])[O-]; InChIKey DLISGWFAFHLYFB-YNVXCXPQSA-J

Synonyms: (3R,10Z,13Z,16Z,19Z,22Z,25Z)-3-hydroxyoctacosahexaenoyl-coenzyme A(4-); (R)-3-OH-C28:6(omega-3)-CoA(4-); (R)-3-hydroxy-(10Z,13Z,16Z,19Z,22Z,25Z)-octacosahexaenoyl-CoA(4-); (R)-3-hydroxy-(10Z,13Z,16Z,19Z,22Z,25Z)-octacosahexaenoyl-coenzyme A(4-); 3'-phosphonatoadenosine 5'-{3-[(3R)-3-hydroxy-4-({3-[(2-{[(3R,10Z,13Z,16Z,19Z,22Z,25Z)-3-hydroxyoctacosa-10,13,16,19,22,25-hexaenoyl]sulfanyl}ethyl)amino]-3-oxopropyl}amino)-2,2-dimethyl-4-oxobutyl] diphosphate}; D-3-hydroxy-(10Z,13Z,16Z,19Z,22Z,25Z)-octacosahexaenoyl-CoA(4-)

ChEBI 76494

Formed in:
- NADPH + H+ + 3-oxo-(10Z,13Z,16Z,19Z,22Z,25Z)-octacosahexaenoyl-CoA <=> NADP + (3R)-hydroxy-(10Z,13Z,16Z,19Z,22Z,25Z)-octacosahexaenoyl-CoA (rxn51017)
Consumed in:
- (3R)-hydroxy-(10Z,13Z,16Z,19Z,22Z,25Z)-octacosahexaenoyl-CoA <=> H2O + (2E,10Z,13Z,16Z,19Z,22Z,25Z)-octacosaheptaenoyl-CoA (rxn51018)